Pathway figure: Aldo‐Keto reductase 1C2 (AKR1C2) expression in prostate cancer cell lines
Paper: Modulation of AKR1C2 by curcumin decreases testosterone production in prostate cancer. Hisamitsu Ide, et al. Cancer Sci. 2018 Apr;109(4):1230-1238. PMC5891173, F3
Possible Homo sapiens genes, matched automatically to the figure's text: AKR1C2, CYP17A1, HSD3B2, SRD5A1

Caption: Aldo‐Keto reductase 1C2 (AKR1C2) expression in prostate cancer cell lines. (A) Expression of AKR1C2 protein shows a 37‐KDa band (arrow) in LNCaP, 22Rv1 and DU145 but not in PC‐3 cells. (B) After treatment with curcumin in LNCaP for 6 h, expression of AKR1C2 mRNA was dose‐dependently increased, approximately 170‐fold at 50 μmol/L compared with untreated cells. Values represents mean ± SEM (n = 5). All quantitation was undertaken after normalization to β‐actin. Statistical significance (**P < .01) was obtained for all cases of curcumin treatments (10 and 50 μmol/L) compared with the control (0 μmol/L). (C) Pathway of steroid metabolism in cells. Enzyme and genetic names are indicated. Steroid metabolism in the prostate tissue of transgenic adenocarcinoma of the mouse prostate (TRAMP) mouse may be very similar to the pathway of steroid metabolism in cells
